a 1,3-diacyl-2-(9Z,12Z-octadecadienoyl)-glycerol + an N-(omega-hydroxy-ultra-long chain fatty acyl)-sphing-4-enine = an N-(omega-(9Z,12Z-octadecadienoyloxy)-ultra-long chain fatty acyl)-sphing-4-enine + a 1,3-diacylglycerol
Rhea reaction RHEA:78011

Left side:
- a 1,3-diacyl-2-(9Z,12Z-octadecadienoyl)-glycerol [1,3-diacyl-2-linoleoylglycerol]: CHEBI:228232; formula C23H36O6R2, charge 0; SMILES [1*]C(=O)OCC(COC([2*])=O)OC(=O)CCCCCCC/C=C\C/C=C\CCCCC
- an N-(omega-hydroxy-ultra-long chain fatty acyl)-sphing-4-enine [N-(ω-hydroxy-ultra-long chain fatty acyl)sphingosine]: CHEBI:157663; formula C20H39NO4R, charge 0; SMILES CCCCCCCCCCCCC/C=C/[C@@H](O)[C@H](CO)NC(=O)[1*]CO
Right side:
- an N-(omega-(9Z,12Z-octadecadienoyloxy)-ultra-long chain fatty acyl)-sphing-4-enine [N-(ω-linoleoyloxy-ultra-long chain fatty acyl)sphingosine]: CHEBI:157662; formula C38H69NO5R, charge 0; SMILES CCCCC/C=C\C/C=C\CCCCCCCC(=O)OC[1*]C(=O)N[C@@H](CO)[C@H](O)/C=C/CCCCCCCCCCCCC
- a 1,3-diacylglycerol [1,3-diglyceride]: CHEBI:47777; formula C5H6O5R2, charge 0; SMILES [1*]C(=O)OCC(O)COC([2*])=O
Reaction SMILES (left to right): [1*]C(=O)OCC(COC([2*])=O)OC(=O)CCCCCCC/C=C\C/C=C\CCCCC.CCCCCCCCCCCCC/C=C/[C@@H](O)[C@H](CO)NC(=O)[1*]CO>>CCCCC/C=C\C/C=C\CCCCCCCC(=O)OC[1*]C(=O)N[C@@H](CO)[C@H](O)/C=C/CCCCCCCCCCCCC.[1*]C(=O)OCC(O)COC([2*])=O
Status: preliminary, chemically balanced.
Gene Ontology function: GO:0106341 omega-hydroxyceramide transacylase activity
Specific form of: an N-(omega-hydroxy-ultra-long chain fatty acyl)-sphing-4-enine + a (9Z,12Z)-octadecadienoyl-containing triacyl-sn-glycerol = an N-(omega-(9Z,12Z-octadecadienoyloxy)-ultra-long chain fatty acyl)-sphing-4-enine + a diacylglycerol (RHEA:65692)
